A drug

Properties:
- Formula: C17H21NO3
- Exact mass: 287.1521
- Mol weight: 287.35

Efficacy:
- Analgesic, Anti-inflammatory, COX-2 inhibitor

Targets:
- PTGS2 (COX2)

Pathways of the targets:
- Arachidonic acid metabolism (hsa00590)

Class:
- Anti-inflammatory
- DG01504  Nonsteroidal anti-inflammatory drug (NSAID)
- DG01906  Anti-inflammatory drug, acetic acid derivatives
- DG01922  Selective COX2 inhibitor

This drug is Etodolac (JP18/USP/INN).
KEGG drug D00315
Also called: Lodine (TN)

Products:
- ETODOLAC (A-S Medication Solutions), ETODOLAC (A-S Medication Solutions), ETODOLAC (A-S Medication Solutions), ETODOLAC (A-S Medication Solutions), ETODOLAC (A-S Medication Solutions), ETODOLAC (A-S Medication Solutions), ETODOLAC (A-S Medication Solutions), ETODOLAC (ANI Pharmaceuticals), ETODOLAC (Advanced Rx Pharmacy of Tennessee), ETODOLAC (Advanced Rx Pharmacy of Tennessee), ETODOLAC (Advanced Rx Pharmacy of Tennessee), ETODOLAC (Advanced Rx Pharmacy of Tennessee), ETODOLAC (Advanced Rx Pharmacy of Tennessee), ETODOLAC (Advanced Rx of Tennessee), ETODOLAC (Amneal Pharmaceuticals NY LLC), ETODOLAC (Aphena Pharma Solutions - Tennessee), ETODOLAC (Aphena Pharma Solutions - Tennessee), ETODOLAC (Aphena Pharma Solutions - Tennessee), ETODOLAC (Aphena Pharma Solutions - Tennessee), ETODOLAC (Aphena Pharma Solutions - Tennessee), ETODOLAC (Aphena Pharma Solutions - Tennessee), ETODOLAC (Aphena Pharma Solutions - Tennessee), ETODOLAC (Apotex Corp.), ETODOLAC (Apotex Corp.), ETODOLAC (Bryant Ranch Prepack), ETODOLAC (Bryant Ranch Prepack), ETODOLAC (Bryant Ranch Prepack), ETODOLAC (Bryant Ranch Prepack), ETODOLAC (Bryant Ranch Prepack), ETODOLAC (Bryant Ranch Prepack), ETODOLAC (Bryant Ranch Prepack), ETODOLAC (Bryant Ranch Prepack), ETODOLAC (Bryant Ranch Prepack), ETODOLAC (Bryant Ranch Prepack), ETODOLAC (Bryant Ranch Prepack), ETODOLAC (Chartwell RX), ETODOLAC (Doc Rx), ETODOLAC (Edenbridge Pharmaceuticals LLC.), ETODOLAC (Golden State Medical Supply), ETODOLAC (Golden State Medical Supply), ETODOLAC (Medsource Pharmaceuticals), ETODOLAC (NORTHSTAR RX LLC), ETODOLAC (Northwind Pharmaceuticals), ETODOLAC (Northwind Pharmaceuticals), ETODOLAC (Northwind Pharmaceuticals), ETODOLAC (NuCare Pharmaceuticals), ETODOLAC (PD-Rx Pharmaceuticals), ETODOLAC (PD-Rx Pharmaceuticals), ETODOLAC (PD-Rx Pharmaceuticals), ETODOLAC (Preferred Pharmaceuticals), ETODOLAC (Preferred Pharmaceuticals), ETODOLAC (Preferred Pharmaceuticals), ETODOLAC (Preferred Pharmaceuticals), ETODOLAC (Preferred Pharmaceuticals), ETODOLAC (Proficient Rx LP), ETODOLAC (Proficient Rx LP), ETODOLAC (Proficient Rx LP), ETODOLAC (Proficient Rx LP), ETODOLAC (Proficient Rx LP), ETODOLAC (Proficient Rx LP), ETODOLAC (Quality Care Products LLC), ETODOLAC (Quality Care Products), ETODOLAC (REMEDYREPACK), ETODOLAC (REMEDYREPACK), ETODOLAC (REMEDYREPACK), ETODOLAC (St. Mary's Medical Park Pharmacy), ETODOLAC (St. Mary's Medical Park Pharmacy), ETODOLAC (St. Mary's Medical Park Pharmacy), ETODOLAC (Taro Pharmaceuticals U.S.A.), ETODOLAC (Taro Pharmaceuticals U.S.A.), ETODOLAC (Teva Pharmaceuticals USA), ETODOLAC (Unichem Pharmaceuticals (USA)), ETODOLAC (Zydus Lifesciences Limited), ETODOLAC (Zydus Pharmaceuticals USA)

Classification:
- Anatomical Therapeutic Chemical (ATC) classification > M MUSCULO-SKELETAL SYSTEM > M01 ANTIINFLAMMATORY AND ANTIRHEUMATIC PRODUCTS > M01A ANTIINFLAMMATORY AND ANTIRHEUMATIC PRODUCTS, NON-STEROIDS > M01AB Acetic acid derivatives and related substances > M01AB08 Etodolac
- USP drug classification > Analgesics > Nonsteroidal Anti-inflammatory Drugs > Etodolac
- Therapeutic category of drugs in Japan > 1  Agents affecting nervous system and sensory organs > 11  Agents affecting central nervous system > 114  Antipyretics and analgesics, anti-inflammatory agents > 1149  Others
- Drug groups > Anti-inflammatory > DG01504  Nonsteroidal anti-inflammatory drug (NSAID) > DG01906  Anti-inflammatory drug, acetic acid derivatives
- Drug groups > Anti-inflammatory > DG01504  Nonsteroidal anti-inflammatory drug (NSAID) > DG01922  Selective COX2 inhibitor
- Drug classes > Anti-inflammatory > DG01504  Nonsteroidal anti-inflammatory drug (NSAID)
- Target-based classification of drugs > Enzymes > Oxidoreductases (EC1) > Prostaglandin synthase > PTGS2 (COX2)
- Drugs listed in the Japanese Pharmacopoeia > Chemicals

Comment:
- Acetic acid derivative
- Same as: C06991
- Therapeutic category: 1149
- ATC code: M01AB08
- Product: D00315<JP/US>

Cross-references:
- CAS: 41340-25-4
- PubChem: 7847381
- LigandBox: D00315
- NIKKAJI: J16.541G
